EC 3.2.1.166: heparanase (BRENDA) (part 3 of 4)
Reaction: endohydrolysis of (1->4)-beta-D-glycosidic bonds of heparan sulfate chains in heparan sulfate proteoglycan

Ohmae, M.; Fujita, Y.; Takada, J.; Kimura, S. Development of novel inhibitors specific for human heparanase-1 (2013), Chem. Lett., 42, 797-798.
Organisms: Homo sapiens
Inhibitors (-): sodium octyl 2-deoxy-2-(sulfonatoamino)-alpha-D-glucopyranoside; sodium octyl 4-O-[2-deoxy-2-(sulfoamino)-alpha-D-glucopyranosyl]-beta-D-glucopyranosiduronate (specific inhibition); sodium octyl beta-D-glucopyranosiduronate
IC50: 1.4 mM for sodium octyl 4-O-[2-deoxy-2-(sulfoamino)-alpha-D-glucopyranosyl]-beta-D-glucopyranosiduronate (pH and temperature not specified in the publication); 6 mM for sodium octyl 2-deoxy-2-(sulfonatoamino)-alpha-D-glucopyranoside (pH and temperature not specified in the publication)
Function: evolution (the enzyme belongs to the glycoside hydrolase family 79, GH79); physiological function (the enzyme is involved in the process of tumor metastasis)
Localisation: extracellular (the enzyme is secreted in invasive cells such as inflammatory cells and highly migratory tumor cells)
Source tissue: inflammatory cell; the enzyme is secreted in invasive cells such as inflammatory cells and highly migratory tumor cells
Application: medicine (specific inhibitors for heparanase are important for suppression of tumor progression and metastasis)
Names used: heparanase-1; Hpa1

Hammond, E.; Handley, P.; Dredge, K.; Bytheway, I. Mechanisms of heparanase inhibition by the heparan sulfate mimetic PG545 and three structural analogues (2013), FEBS Open Bio, 3, 346-351.
Organisms: Homo sapiens
Substrates and products: fondaparinux + H2O -> ?; sulfated PG545 + H2O -> ?; sulfated trisaccharide from PG545 + H2O -> ?
Inhibitors (-): PG545 (a heparan sulfate mimetic tetrasaccharide, competitive inhibition); PG545 cholestanol aglycon (the cholestanol aglycon of PG545 significantly increased affinity for heparanase and also modified the inhibition mode, parabolic competition); PG545 trisaccharide derivative; sulfated PG545 (competitive inhibition); sulfated trisaccharide from PG545 (partial competitive inhibition)
Ki: 0.00444 mM for PG545 (pH 5.0, 37°C)
IC50: 0.012 mM for PG545 (pH 5.0, 37°C); 0.416 mM for sulfated PG545 (pH 5.0, 37°C); 4.82 mM for sulfated trisaccharide from PG545 (pH 5.0, 37°C)
KM: Michaelis-Menten kinetics; 0.0036 mM for fondaparinux (pH 5.0, 37°C); 0.0124 mM for sulfated PG545 (pH 5.0, 37°C); 0.197 mM for sulfated trisaccharide from PG545 (pH 5.0, 37°C)
pH optimum: 5 (assay at)
Temperature optimum: 37 °C (assay at)
Cloning: recombinant expression in insect cells

Hammond, E.; Khurana, A.; Shridhar, V.; Dredge, K. The role of heparanase and sulfatases in the modification of heparan sulfate proteoglycans within the tumour microenvironment and opportunities for novel cancer therapeutics (2014), Front. Oncol., 4, 195.
Organisms: Homo sapiens
Protein: single gene
Natural substrates and products: heparanase is an endo-glycosidase that cleaves the heparan sulfate polymers at a limited number of sites within the chain releasing smaller fragments of 10-20 sugar units from heparan sulfate proteoglycan complexes; syndecan-1 + H2O -> ? (heparanase promotes the activity of this mitogenic protein by removing the heparan sulfate chains from syndecan-1 leaving the deglycanated heparan sulfate proteoglycans as the active receptor for lacritin)
Inhibitors (-): oligomanurarate sulfate (JG3, a marine-derived oligosaccharide and a heparanase inhibitor); PG545 (a synthetic, potent competitive inhibitor of heparanase with significant anti-tumor, anti-angiogenic, and anti-metastatic activity in a variety of animal models); PI-88 (inhibits primary tumor growth of invasive rat mammary adenocarcinoma, metastasis, and reduced vascularity of these tumors while demonstrating significant anti-tumor activity in the pancreatic neuroendocrine RIP2-Tag2 model and in models of leukemia); roneparstat (is an N-acetylated, glycol-splitheparin,which inhibits heparanase, downregulates HGF, VEGF, and MMP-9 expression and suppresses angiogene-sis. Roneparstat also diminishes heparanase-induced shedding of syndecan-1, which is known to be a potent promoter of myeloma)
Function: metabolism (key enzymes sulfatases and heparanase of the pathway actively influence cancer cell proliferation, signaling, invasion, and metastasis); sequence homology modeling indicates that heparanase contains a TIM barrel fold, which incorporates the two heparan sulfate-binding regions (residues 158-162 and 270-280) and the catalytic residues (Glu225 and Glu343) of the active site. The C-terminus of the protein forms a discrete domain, which has non-catalytic properties and is involved in a heparanase-mediated signaling function that is distinct from its enzymatic activity; physiological function (role of heparanase in the modification of heparan sulfate proteoglycans within the tumour microenvironment, overview. Involvement of heparanase in the metastatic extravasation of tumor cells and invasion of immune cells)
Localisation: cell surface; cytoplasm
Source tissue: acute myeloid leukemia cell (heparanase protein is detected primarily within the cytoplasm of the cells, indicating that the enzyme is produced and stored within the cytoplasm of myeloid cells, with limited expression on the cell surface); adenocarcinoma cell (overexpression of heparanase in pancreatic adenocarcinomas); breast cancer cell; carcinoma cell (activity and expression of the enzyme is modified in cancer tissue compared to control tissue, high expression levels in primary tumors and lymph nodes, detailed overview); cervical cancer cell; epithelial cell; gastric cancer cell; head and neck cancer cell; lymph node; mononuclear cell (leukemic); ovary cancer cell; pancreas; renal tubule
Post-translational modification: proteolytic modification (the 65 kDa precursor polypeptide that is enzymatically inactive. Proteolytic excision by cathepsin L of a 48 amino acid peptide yields an active heterodimer comprising 8 and 50 kDa subunits)
Subunits: heterodimer (1 * 50000 + 1 * 8000, SDS-PAGE); monomer (1 * 65000, precursor polypeptide, SDS-PAGE)
Molecular weight: 8000 Da (1 * 50000 + 1 * 8000, SDS-PAGE); 50000 Da (1 * 50000 + 1 * 8000, SDS-PAGE); 65000 Da (1 * 65000, precursor polypeptide, SDS-PAGE)
Application: pharmacology (targeting enzymes that degrade heparan sulfate proteoglycans highlights one approach to maintain normal tissue architecture, inhibit tumor progression, and block metastasis)

Gandhi, N.; Freeman, C.; Parish, C.; Mancera, R. Computational analyses of the catalytic and heparin-binding sites and their interactions with glycosaminoglycans in glycoside hydrolase family 79 endo-D-glucuronidase (heparanase) (2012), Glycobiology, 22, 35-55.
Organisms: Homo sapiens
Protein: HPSE (Q9Y251)
Reaction and mechanism: endohydrolysis of (1->4)-beta-D-glycosidic bonds of heparan sulfate chains in heparan sulfate proteoglycan (reaction mechanism with transition states and glycosyl-enzyme intermediate, overview)
Natural substrates and products: the enzyme is an endo-beta-glucuronidase that cleaves heparan sulfate proteoglycans in the extracellular matrix and basement membrane, releasing heparin/heparan sulfate oligosaccharides of appreciable size
Substrates and products: 6-O-sulfo heparosan and N-sulfo heparosan are resistant to cleavage by heparanase
Inhibitors (-): heparin (heparin-binding domains HBD-1 and HBD-2 in heparanase, structure overview. The optimal length of a heparin chain required to bridge HBD-1 and HBD-2 for the effective inhibition is known to be an octadecasaccharide, whereas heparin tetrasaccharides and hexasaccharides as well as N-acetylated heparins (N-acetylation higher than 50%) are poor inhibitors of heparanase); maltohexaose sulfate (with at least 3 sulfate groups per internal sugar and up to four sulfates in the terminal sugar residues, docking sstudy and binding structure, overview)
Function: evolution (the enzyme belongs to the glycoside hydrolase family 79, GH79); the enzyme contains two glycosaminoglycan-binding domains. Computational analyses of the catalytic and heparin-binding sites and their interactions with glycosaminoglycans, docked structures are used to propose a model for substrates and conformer selectivity based on the dimensions of the active site, homology modelling, overview. Molecular dynamics simulations. Conformations of docked pentasaccharides in the binding site of heparanase; physiological function (the enzyme is an endo-beta-glucuronidase associated with cell invasion in cancer metastasis, angiogenesis and inflammation. Cleaving heparan sulfate and releasing heparin/heparan sulfate oligosaccharides, the enzyme causes the release of growth factors, which accelerate tumor growth and metastasis)
Localisation: the enzyme contains an N-terminal signal peptide, Met1-Ala35
Post-translational modification: glycoprotein (the enzyme contains six N-glycosylation sites)
Subunits: heterodimer (1 * 50000, about, active form, + 1 * 8000, about, SDS-PAGE); monomer (1 * 65000, pro-form, SDS-PAGE); human heparanase cDNA encodes the prepro-enzyme, which consists of 543 amino acid residues (65 kDa). Peptide cleavage of the prepro-enzyme at Ala35 generates the latent (pro-heparanase) 65 kDa heparanase. Proteolytic processing of the pro-enzyme removes a 6 kDa linker peptide (Ser110-Gln157), yielding an 8 kDa domain at the N-terminus (Gln36-Glu109) and a noncovalently linked 50 kDa catalytic domain with a lysine residue at the N-terminus (Lys158-Ile543). These two polypeptides form a heterodimer, which is the mature and active form of heparanase
Molecular weight: 8000 Da (1 * 50000, about, active form, + 1 * 8000, about, SDS-PAGE); 50000 Da (1 * 50000, about, active form, + 1 * 8000, about, SDS-PAGE); 65000 Da (1 * 65000, pro-form, SDS-PAGE)
Crystal structure: crystal structure analyses and homology modelling, overview

Thompson, C.A.; Purushothaman, A.; Ramani, V.C.; Vlodavsky, I.; Sanderson, R.D. Heparanase regulates secretion, composition, and function of tumor cell-derived exosomes (2013), J. Biol. Chem., 288, 10093-10099.
Organisms: Homo sapiens
Function: malfunction (enzymatically inactive heparanase: mutated heparanase designated M343 fails to stimulate exosome secretion, whereas mutant M225 has a mild stimulatory effect); physiological function (heparanase regulates secretion, composition, and function of tumor cell-derived exosomes. The enzyme expression is up-regulated as tumors become more aggressive and is associated with enhanced tumor growth, angiogenesis, and metastasis. Heparanase enzyme activity is required for robust enhancement of exosome secretion because enzymatically inactive forms of heparanase, even when present in high amounts, do not dramatically increase exosome secretion. Heparanase also impacts exosome protein cargo as reflected by higher levels of syndecan-1, VEGF, and hepatocyte growth factor in exosomes secreted by heparanase-high expressing cells as compared with heparanase-low expressing cells. Exosomes from heparanase-high cells stimulate spreading of tumor cells on fibronectin and invasion of endothelial cells through extracellular matrix better than do exosomes secreted by heparanase-low cells)
Expression: up-regulated (expression is up-regulated as tumors become more aggressive and is associated with enhanced tumor growth, angiogenesis, and metastasis)
Source tissue: breast cancer cell; carcinoma cell; lymphoblastoid cell line; in human cancer cells, when expression of heparanase is enhanced or when tumor cells are exposed to exogenous heparanase, exosome secretion is dramatically increased; myeloma cell

Peterson, S.B.; Liu, J. Multi-faceted substrate specificity of heparanase (2013), Matrix Biol., 32, 223-227.
Organisms: Mammalia
Natural substrates and products: heparan sulfate + H2O -> ? (heparanase is a strict endo-beta-glucuronidase with no exolytic glucuronidase activity. The enzyme only cleaves the glycosidic bond in the middle of the substrate. Heparan sulfate is a polysaccharide that has the disaccharide repeating unit of glucuronic acid or iduronic acid and glucosamine. Certain parts of heparan sulfate are occupied by the repeating disaccharide of -GlcA-GlcNAc-, known as the lowly sulfated domain. Other parts of HS are dominated by the highly sulfated disaccharide repeating unit of GlcA-GlcNS3S6S-IdoA2SGlcNS6S-, known as highly sulfated domain, overview)
Substrates and products: heparan sulfate + H2O -> ? (isolated from Escherichia coli K5 strain. heparanase is a strict endo-beta-glucuronidase with no exolytic glucuronidase activity. The enzyme only cleaves the glycosidic bond in the middle of the substrate. Second, heparanase not only cleaves the linkages of -GlcA-GlcNS6S-, but also degrades the linkage of -GlcA-GlcNAc6S. Third, the enzyme does not uniformly cleave the linkages of -GlcA-GlcNS6S-. Depending on the trisaccharide sequence at the nonreducing end of the nonasaccharide substrates, heparanase is able to choose to cleave the subsequent nonreducing end linkage of -GlcA-GlcNS6S- in the substrate or leave it intact. This unique observation suggests that heparanase displays two cleavage modes: consecutive cleavage and gapped cleavage. In the consecutive mode, heparanase cleaves the nonreducing trisaccharide at Step 1 digestion, and then cleaves the linkage between Residues 5 and 6 at Step 2 digestion. In the gapped cleavage, heparanase also cleaves the trisaccharide from the nonreducing end at Step 1 digestion, and then cleaves the linkage between Residues 7 and 9)
Function: physiological function (each cell has a dynamic control over the exact sequence of heparan sulfate and can change the way they respond to growth factors by altering the structure of the heparan sulfate on their surfaces. To accommodate those structural variations in heparan sulfate, heparanase adapts itself to recognize the overall structure of heparan sulfate, especially those highly sulfated domains in heparan sulfate.The substrate specificity plays a critical role in dissecting the biological functions of heparanase and heparan sulfate. Heparanase is capable of varying its substrate specificities depending on the saccharide structures around the cleavage site, overview. Potential regulating role of the surrounding saccharide sequences in controlling the cleavage site and the degradation extent by the enzyme)

Goldberg, R.; Meirovitz, A.; Hirshoren, N.; Bulvik, R.; Binder, A.; Rubinstein, A.M.; Elkin, M. Versatile role of heparanase in inflammation (2013), Matrix Biol., 32, 234-240.
Organisms: Mammalia
Inhibitors (-): heparin
Function: malfunction (enhanced growth/aggressiveness of numerous cancer cell types following overexpression of heparanase and inhibition of the tumorigenic/metastatic abilities of cancer cells following heparanase gene silencing); physiological function (the enzyme degrades side chains of heparan sulfate. Versatile role of heparanase in inflammation, detailed overview. In light of the potential tissue damage as a consequence of inappropriate cleavage of heparan sulfate, under physiological conditions heparanase is tightly regulated. Along with posttranslational proteolytic processing regulation of heparanase gene transcription represents an important control mechanism. Role for heparanase located within the cell nuclei in regulating expression of genes involved in shaping of inflammatory phenotype in endothelial and T cells. Key role of heparan sulfate in glycocalyx structure during acute inflammatory lung injury heparanase-mediated degradation and loss of pulmonary endothelial glycocalyx facilitating neutrophil recruitment. The enzyme is involved in colon inflammatory bowel disease through exposure of the endothelial surface and increased availability of adhesion molecules)
Expression: up-regulated (sepsis-associated inflammatory lung disease causes rapid induction of heparanase activity through a TNFlpha-dependent mechanism in pulmonary microvascular endothelial cells. Heparanase induction is also found in biopsies of human inflammatory lung disease)
Localisation: extracellular (heparanase is the only known mammalian endoglycosidase capable of degrading heparan sulfate glycosaminoglycan, both in extracellular space and within the cells); intracellular (heparanase is the only known mammalian endoglycosidase capable of degrading heparan sulfate glycosaminoglycan, both in extracellular space and within the cells)
Source tissue: carcinoma cell (enhanced growth/aggressiveness of numerous cancer cell types following overexpression of heparanase and inhibition of the tumorigenic/metastatic abilities of cancer cells following heparanase gene silencing); colon; colonic mucosa; lung; lung epithelial cell; neutrophil; T-lymphocyte (activated)
Post-translational modification: proteolytic modification (the 65 kDa precursor polypeptide that is enzymatically inactive. Proteolytic activation by cleavage into two fragments)
Subunits: heterodimer (1 * 50000 + 1 * 8000, SDS-PAGE); monomer (1 * 65000, precursor polypeptide, SDS-PAGE)
Molecular weight: 8000 Da (1 * 50000 + 1 * 8000, SDS-PAGE); 50000 Da (1 * 50000 + 1 * 8000, SDS-PAGE); 65000 Da (1 * 65000, precursor polypeptide, SDS-PAGE)
Names used: heparanase-1

Vlodavsky, I.; Blich, M.; Li, J.P.; Sanderson, R.D.; Ilan, N. Involvement of heparanase in atherosclerosis and other vessel wall pathologies (2013), Matrix Biol., 32, 241-251.
Organisms: Homo sapiens
Activators (+): angiotensin II; oxidized LDL; palmitic acid (palmitic acid-induced nuclear entry of heparanase facilitates heparan sulfate cleavage)
Inhibitors (-): heparin; M402 (a glycol-split heparin compound similar to SST0001 yet smaller in molecular mass); PG545; PI-88; SST0001
Function: physiological function (heparanase, the sole mammalian endoglycosidase degrading heparan sulfate, is causally involved in cancer metastasis, angiogenesis, inflammation and kidney dysfunction. Involvement of heparanase in atherosclerosis and other vessel wall pathologies, overview. Heparanase promotes thrombosis after vascular injury and contributes to a pro-coagulant state in human carotid atherosclerosis. Heparanase emerges as a regulator of vulnerable lesion development and potential target for therapeutic intervention in atherosclerosis and related vessel wall complications. The enzyme plays a direct role of heparanase in tumor metastasis. heparanase promotes gene expression (i.e., VEGF, tissue factor, HGF, RANKL, TNFalpha) and signaling pathways (i.e., phosphorylation of Akt, Src, Erk, EGF-receptor, insulin receptor) of which some are mediated by its C-terminus domain, devoid of heparanase enzymatic activity. Heparanase activates macrophages via Toll-like receptor similar to the marked increase of TNFalpha and IL-1 following addition of heparanase to monocytes isolated from human peripheral blood. Molecular mechanism underlying cytokine induction by heparanase, overview. Heparanase alters arterial structure and repair following endovascular stenting. The enzyme is a potent regulator of vascular remodeling, both on the level of paracrine regulation of vascular homeostasis and as an effector molecule in vascular response to injury)
Expression: up-regulated (heparanase is up-regulated in essentially all human tumors examined. Oxidized lipid- or angiotensin-induced expression of heparanase in macrophages may be a primary mechanism increasing heparanase in atherosclerotic plaques)
Localisation: nucleus (palmitic acid triggers lysosome permeabilization, nuclear shuttling of released heparanase by Hsp90)
Source tissue: blood vessel wall; coronary artery (heparanase expression in coronary artery disease); macrophage; heparanase is up-regulated in essentially all human tumors examined

Qin, Q.; Niu, J.; Wang, Z.; Xu, W.; Qiao, Z.; Gu, Y. Astragalus embranaceus extract activates immune response in macrophages via heparanase (2012), Molecules, 17, 7232-7240.
Organisms: Mus musculus
Activators (+): Astragalus membranaceus extract
Function: malfunction (enzyme inhibition decreases the release of IL-1beta and TNF-alpha significantly, but does not change the mRNA levels of IL-1beta and TNF-alpha significantly in Astragalus membranaceus extract-treated macrophages); physiological function (the enzyme may be a key regulator of migration and immune response mediator in macrophages. The enzyme is an endo-beta-glucuronidase that cleaves heparan sulfate at specific intra-chain sites, is strongly implicated in dissemination of metastatic tumor cells. When mouse macrophages are stimulated with lipopolysaccharide in the absence or presence of active enzyme, the enzyme strongly sensitizes macrophages activated by lipopolysaccharide in vitro, as indicated by a marked increase in TNF-alpha, IL-6, and IL-12 p35 [5,6]. Furthermore, induction of the enzyme in several inflammatory conditions occurs and is associated with degradation of heparan sulfate, remodeling of the extracellular matrix, facilitating the inflammatory cell migration towards the injury sites and releasing of chemokines anchored within the extracellular matrix network and cell surfaces)
Localisation: cell surface
Source tissue: ANA-1 cell
Names used: HPA

He, Y.Q.; Sutcliffe, E.L.; Bunting, K.L.; Li, J.; Goodall, K.J.; Poon, I.K.; Hulett, M.D.; Freeman, C.; Zafar, A.; McInnes, R.L.; Taya, T.; Parish, C.R.; Rao, S. The endoglycosidase heparanase enters the nucleus of T lymphocytes and modulates H3 methylation at actively transcribed genes via the interplay with key chromatin modifying enzymes (2012), Transcription, 3, 130-145.
Organisms: Homo sapiens
Natural substrates and products: heparanase is an endo-beta-glucuronidase that cleaves heparan sulfate and facilitates the passage of migrating cells through extracellular matrices, particularly basement membranes, as well as releasing heparan sulfate-bound growth factors from the extracellular matrices, whereby the released growth factors also aid wound healing and angiogenesis
Function: malfunction (in siRNA treated T-cells, the repressing H3K9ac activation mark is reduced, with transcriptional repression of the CD69, IFNalpha and IL-2 genes and a concomitant decrease in H3K4me1 levels, accumulation of H3K4m2, not H3K4m3); endogenous heparanase forms a complex with RNAP II, histone H3 (a key nucleosome component) and the H3K9ac activation mark, in resting and activated T cells and with euchromatin; physiological function (nuclear heparanase controls transcription of a distinct cohort of T-cell inducible genes. Since heparanase associates with active chromatin marks and RNAP II, the activated enzyme plays a role in gene transcription. The endoglycosidase heparanase enters the nucleus of T lymphocytes and modulates H3 methylation at actively transcribed genes via the interplay with key chromatin modifying enzymes. Chromatin-bound heparanase is a prerequisite for the transcription of a subset of inducible immune response genes in activated T-cells. The actions of heparanase seem to influence gene transcription by associating with the demethylase LSD1, preventing recruitment of the methylase MLL and thereby modifying histone H3 methylation patterns. Heparanase belongs to an emerging class of proteins that play an important role in regulating transcription in addition to their well-recognized extra-nuclear functions)
Expression: up-regulated (phorbol 12-myristate 13-acetate/calcium ionomycin stimulation results in a substantial increase in nuclear heparanase in the 53 kDa active form)
Localisation: heparanase occupies regulatory regions of active genes in T cells; nucleus (nuclear heparanase preferentially associates with euchromatin in active and resting Jurkat T cells. Heparanase is recruited to both the promoter and transcribed regions of a distinct cohort of transcriptionally active genes. Endogenous heparanase forms a complex with RNAP II, histone H3 (a key nucleosome component) and the H3K9ac activation mark, in resting and activated T cells)
Source tissue: B-16 cell; blood platelet; JURKAT cell; MCF-7 cell; MDA-MB-231 cell; MOLT-4 cell; T-lymphocyte (heparanase occupies regulatory regions of active genes in T cells)
Variants: enzyme silencing by different siRNAs, overview
Subunits: heterodimer (1 * 53000 + 1 * 8000, active heterodimeric form, SDS-PAGE); monomer (1 * 65000, inactive pro-form, SDS-PAGE)
Molecular weight: 8000 Da (1 * 53000 + 1 * 8000, active heterodimeric form, SDS-PAGE); 53000 Da (1 * 53000 + 1 * 8000, active heterodimeric form, SDS-PAGE); 65000 Da (1 * 65000, inactive pro-form, SDS-PAGE)

Melo, C.M.; Tersariol, I.L.; Nader, H.B.; Pinhal, M.A.; Lima, M.A. Development of new methods for determining the heparanase enzymatic activity (2015), Carbohydr. Res., 412, 66-70 .
Organisms: Homo sapiens
Protein: HPSE (Q9Y251)
Natural substrates and products: heparan sulfate + H2O -> ?
Substrates and products: fondaparinux + H2O -> 2N-sulfo-6-O-sulfo-alpha-D-GlcN-(1->4)-beta-GlcA + a trisaccharide; development of two heparanase activity assays to cover a whole range of applications, overview. The first is a fast and easy method based on commercial homogenous substrate, fondaparinux and usage of a fluorescent redox marker, resazurin. Resazurin reduction reaction at pH 5.5 and 45°C. The second method is a quantitative assay based on biotinylated heparan sulfate that uses an easier technique to immobilize the substrate in a 96-well plate via protamine sulfate. Biotinylated heparan sulfate is immobilized. The enzymatic assay is performed using chimeric recombinant heparanase at different concentrations. In sequence, the immobilized biotinylated heparan sulfate that is not digested by recombinant heparanase is bound to streptavidin conjugated with europium. Fluorescence is measured using a time-resolved fluorometer. Both methods have high sensitivity and can be used to detect heparanase activity
Function: physiological function (heparanase is a mammalian endo-beta-glucuronidase with importance in various pathological, e.g. carcinogenesis, and non-pathological events. Despite tumor development heparanase can also modulate inflammatory processes, scarring, tissue repair, and tissue regeneration)
Source tissue: MCF-7 cell
pH optimum: 7.4 (assay at)
Temperature optimum: 37 °C (assay at)
Cloning: recombinant expression of GST-tagged enzyme from vector pGEX-2TK-heparanase in Escherichia coli strain BL21
Purification: recombinant GST-tagged enzyme from Escherichia coli strain BL21 by glutathione affinity chromatography
Names used: endo-beta-glucuronidase

Loka, R.S.; Yu, F.; Sletten, E.T.; Nguyen, H.M. Design, synthesis, and evaluation of heparan sulfate mimicking glycopolymers for inhibiting heparanase activity (2017), Chem. Commun. (Camb.), 53, 9163-9166 .
Organisms: Homo sapiens
Protein: HPSE (Q9Y251)
Natural substrates and products: heparan sulfate + H2O -> ?
Inhibitors (-): heparin (IC50 is 0.001 mg/ml); the natural heparan sulfate-heparanase interactions are used as a template for the design of heparan sulfate-mimicking glycopolymers, e.g. saccharide-functionalized neo-glycopolymers, which retain the key biological properties of the natural polysaccharides, synthesis and mass spectrometric identification, detailed overview. A glycopolymer with 12 repeating units is determined to be the most potent inhibitor and to have tight-binding characteristics. This glycopolymer also lacks anticoagulant activity. Inhibition of heparanase by HS mimicking monomers and neo-glycopolymers using TR-FRET assay
IC50: IC50 values of heparan sulfate-mimicking glycopolymers, overview
Function: physiological function (heparanase is an enzyme which cleaves heparan sulfate (HS) polysaccharides of the extracellular matrix. It is a regulator of tumor behavior, plays a key role in kidney related diseases and autoimmune diabetes)
Localisation: extracellular matrix
Application: drug development (the natural heparan sulfate-heparanase interactions are used as a template for the design of heparan sulfate-mimicking glycopolymers)
Names used: endo-beta-D-glucuronidase

Vlodavsky, I.; Singh, P.; Boyango, I.; Gutter-Kapon, L.; Elkin, M.; Sanderson, R.D.; Ilan, N. Heparanase from basic research to therapeutic applications in cancer and inflammation (2016), Drug Resist. Updat., 29, 54-75 .
Organisms: Homo sapiens
Protein: HPSE (Q9Y251)
Reaction and mechanism: endohydrolysis of (1->4)-beta-D-glycosidic bonds of heparan sulfate chains in heparan sulfate proteoglycan (mode of action, overview)
Natural substrates and products: heparan sulfate + H2O -> ?; heparanase interacts with syndecans by virtue of the typical high affinity that exists between an enzyme and its substrate. This high affinity interaction directs rapid and efficient cellular uptake of the heparanase-syndecan complex
Inhibitors (-): defibrotide (a polydisperse oligonucleotide isolated from porcine mucosa that has multiple biological effects including inhibition of heparanase gene expression and enzymatic activity); heparanase inhibitors used in tandem with chemotherapeutic drugs overcome initial chemoresistance. Heparin-like compounds that inhibit heparanase activity are being evaluated in clinical trials for various types of cancer. Heparanase-inhibiting small molecules are developed based on the recently resolved crystal structure of the heparanase protein. Heparanase neutralizing monoclonal antibodies have been generated and found effective in preclinical cancer models; muparfostat (formally PI-88, a phosphomannopentaose); necuparanib (formally M402, an N-sulfated glycol-split heparin of 6 kDa, shows efficacy in metastasis models); PG545 (a fully sulfated synthetic tetrasaccharide functionalized with a cholestanyl aglycon); roneparstat (SST0001, an N-acetylated glycol-split heparin and a potent inhibitor of heparanase, consists of a chemically modified heparin (reduced oxidized N-acetylated heparin) that is non-anticoagulant and is not degraded by the enzyme. In a model of dexamethasone resistant MM, the combination of Roneparstat with dexamethasone inhibits tumor growth. Roneparstat dramatically reduces tumor growth in bone when used in combination with either bortezomib or melphalan)
Ki: 0.000006 mM for PG545 (pH and temperature not specified in the publication)
IC50: 0.000003 mM for roneparstat (pH and temperature not specified in the publication)
Function: malfunction (knockdown of heparanase or treatments of tumor-bearing mice with heparanase-inhibiting compounds, markedly attenuate tumor progression further underscoring the potential of anti-heparanase therapy for multiple types of cancer. Heparanase neutralizing monoclonal antibodies block myeloma and lymphoma tumor growth and dissemination. This is attributable to a combined effect on the tumor cells and/or cells of the tumor microenvironment. Heparanase inhibitors used in tandem with chemotherapeutic drugs overcome initial chemoresistance. Blocking heparanase diminishes drug resistance in myeloma); processing of heparanase is mediated by syndecan 1 cytoplasmic domain and involves syntenin and alpha-actinin. Heparanase interacts with syndecans by virtue of the typical high affinity that exists between an enzyme and its substrate. This high affinity interaction directs rapid and efficient cellular uptake of the heparanase-syndecan complex; physiological function (heparanase, the sole heparan sulfate degrading endoglycosidase, regulates multiple biological activities that enhance tumor growth, angiogenesis and metastasis. Heparanase regulates gene expression, activates cells of the innate immune system, promotes the formation of exosomes and autophagosomes, and stimulates signal transduction pathways via enzymatic and non-enzymatic activities. These effects dynamically impact multiple regulatory pathways that together drive inflammatory responses, tumor survival, growth, dissemination and drug resistance, but in the same time, may fulfill some normal functions associated, for example, with vesicular traffic lysosomal-based secretion, stress response, and heparan sulfate turnover. Upregulation of heparanase expression correlates with increased tumor size, tumor angiogenesis, enhanced metastasis and poor prognosis. Much of the impact of heparanase on tumor progression is related to its function in mediating tumor-host crosstalk, priming the tumor microenvironment to better support tumor growth, metastasis and chemoresistance. Heparanase regulates gene expression, activates cells of the innate immune system, promotes the formation of exosomes and autophagosomes, and stimulates signal transduction pathways via enzymatic and non-enzymatic activities. These effects dynamically impact multiple regulatory pathways that together drive inflammatory responses, tumor survival, growth, dissemination and drug resistance, but in the same time, may fulfill some normal functions associated, for example, with vesicular traffic lysosomal-based secretion, stress response, and heparan sulfate turnover. Heparanase expressed by tumor cells, innate immune cells, activated endothelial cells as well as other cells of the tumor microenvironment is a master regulator of the aggressive phenotype of cancer. Heparanase present in late endosomes and lysosomes plays an essential housekeeping role in catabolic processing of internalized heparan sulfate proteoglycans (HSPGs), which contribute to the structural integrity, self-assembly and insolubility of the extracellular matrix (ECM) and basement membrane, thus intimately modulating cell-ECM interactions. The enzyme is involved in hematologic malignancies, e.g. multiple myeloma, overview. Heparanase enhances myeloma progression via CXCL10 down regulation. Heparan sulfate-rich glycocalyx has to be removed by lung expressed heparanase in order for neutrophils to entrap in the pulmonary vasculature in response to lipopolysacchride (LPS) septic signals. Heparanase is critical for neutrophil entry to lungs exposed to tobacco smoke. No role for lung heparanase in neutrophil infiltration to lungs exposed to intranasal LPS or in neutrophil emigration from blood to the inflamed skin or peritoneal cavity. Heparanase effects on macrophages in chronic inflammation, inflammation-associated cancer, and anti-inflammatory activity, as well as coupling aseptic inflammation and tumorigenesis. Heparanase regulates secretion, composition, and function of tumor cell-derived exosomes. Recombinant heparanase promotes TNFalpha production by macrophages. Impact of heparanase on gene expression, cell signaling and angiogenesis)
Expression: up-regulated (heparanase expression is enhanced in almost all cancers examined including various carcinomas, sarcomas and hematological malignancies. Upregulation of heparanase expression correlates with increased tumor size, tumor angiogenesis, enhanced metastasis and poor prognosis. Heparanase is upregulated in response to chemotherapy in cancer patients and the surviving cells acquire chemoresistance, attributed, at least in part, to autophagy)
Localisation: endosome (late endosomes); lysosome
Source tissue: carcinoma cell; colon (heparanase expression is up-regulated in the colon of patients suffering from Crohn's disease and ulcerative colitis); lung; lung (heparanase induction is found in biopsies of human inflammatory lung disease); macrophage; heparanase expression is enhanced in almost all cancers examined including various carcinomas, sarcomas and hematological malignancies; tumor cell; myeloma cell (heparanase gene expression increases dramatically in myeloma patients following chemotherapy); neutrophil; pancreas; pancreatic ductal adenocarcinoma cell; synovia (heparanase expression is up-regulated in the synovial fluid and tissue of patients suffering from rheumatoid arthritis, but not in unaffected individuals)
Post-translational modification: proteolytic modification (heparanase is initially translated as a preproenzyme containing a signal sequence spanning Met1-Ala35. Cleavage of this signal sequence by signal peptidase yields an inactive 65-kDa pro-heparanase, which must undergo further processing for activity. Proteolytic removal by cathepsin L of a linker spanning Ser110-Gln157 liberates an N-terminal 8-kDa subunit and a C-terminal 50-kDa subunit, which remain associated as a noncovalent heterodimer in mature active heparanase. Processing of heparanase is mediated by syndecan 1 cytoplasmic domain and involves syntenin and alpha-actinin. Heparanase uptake is regarded a pre-requisite for the delivery of latent 65 kDa heparanase to lysosomes and its subsequent proteolytic processing and activation into 8 and 50 kDa protein subunits)
Subunits: heterodimer (the enzyme is formed by an N-terminal 8-kDa subunit and a C-terminal 50-kDa subunit, which remain associated as a noncovalent heterodimer in mature active heparanase)
Application: diagnostics (upregulation of heparanase expression correlates with increased tumor size, tumor angiogenesis, enhanced metastasis and poor prognosis. Heparanase expressed by tumor cells, innate immune cells, activated endothelial cells as well as other cells of the tumor microenvironment is a master regulator of the aggressive phenotype of cancer and an important contributor to the poor outcome of cancer patients); drug development (heparanase inhibitors used in tandem with chemotherapeutic drugs overcome initial chemoresistance, providing a strong rationale for applying anti-heparanase therapy in combination with conventional anti-cancer drugs. Heparin-like compounds that inhibit heparanase activity are being evaluated in clinical trials for various types of cancer. Heparanase expressed by tumor cells, innate immune cells, activated endothelial cells as well as other cells of the tumor microenvironment is a prime target for therapy)